Peptidoglycan Metabolism in an organism that the file does not name
Subsystem of Published model iRS605_fixed, a genome-scale metabolic model of an organism that the file does not name. It holds 1 reaction.
The model file names no subsystems; reactions are grouped by the subsystem or pathway that their identifiers have in BiGG, VMH, KEGG or MetaCyc, so a group may be only a fragment of its pathway.

- Undecaprenyl-diphospho-N-acetylmuramoyl-(N-acetylglucosamine)-L-alanyl-D-glutamyl-meso-2,6-diaminopimeloyl-D-alanyl-D-alanine → H+ + Peptidoglycan subunit of E.coli + Undecaprenyl diphosphate in the cytosol. Peptidoglycan subunit synthesis, no gene assigned.